EC 2.6.1.101: L-glutamine:3-amino-2,3-dideoxy-scyllo-inosose aminotransferase (BRENDA)
Reaction: L-glutamine + 3-amino-2,3-dideoxy-scyllo-inosose = 2-Oxoglutaramate + 2-deoxystreptamine
Class: Transferases > Transferring nitrogenous groups > Transaminases
Synonyms: btrR, BtrS, Gln:DOI aminotransferase, L-glutamine: 2-deoxy-scyllo-inosamine aminotransferase, L-glutamine:DOI aminotransferase, neo-6, Neo6, neoB
BRENDA pathways: kanamycin biosynthesis
KEGG pathways: Biosynthesis of secondary metabolites
MetaCyc pathways: hygromycin B biosynthesis; kanamycin biosynthesis; paromamine biosynthesis I; paromamine biosynthesis II

Protein in Streptomyces fradiae: neoB (Q53U20) (neoB (Q53U20): gene neo-6 encoded in the neo gene cluster) [Huang 2005]; neoB (Q53U20) (gene neoB, encoded in the neomycin biosynthetic gene cluster) [Kudo 2005]
Natural substrates and products in Streptomyces fradiae: L-glutamine + 3-amino-2,3-dideoxy-scyllo-inosose -> 2-oxoglutaramate + 2-deoxystreptamine [Huang 2005, Kudo 2005]; NeoB also shows L-glutamine:2-deoxy-scyllo-inosose aminotransferase activity resulting in formation of 2-deoxy-scyllo-inosamine, EC 2.6.1.100 [Kudo 2005]
Cofactors in Streptomyces fradiae: pyridoxal 5'-phosphate (the BtrR-bound pyridoxal 5'-phosphate is the essential cofactor for the amino-transfer activity) [Huang 2005]; pyridoxal 5'-phosphate [Kudo 2005]
Function in Streptomyces fradiae: evolution (BtrR and StsC are the two homologues of Neo-6 in butirosin and streptamycin biosynthetic pathways) [Huang 2005]; metabolism (purified Neo-6 also catalyses the amino transfer from L-glutamine to 2-deoxyscyllo-inosose to produce 2-deoxyscyllo-inosamine when coupled with BtrC in the presence of G6P, NAD+, Co2+ and L-glutamine, EC 2.6.1.100) [Huang 2005]; gene neo6 of the neo gene cluster and btrR from the btr gene cluster are equivalent, genetic organization, overview [Huang 2005]; physiological function (the enzyme produces 2-deoxystreptamine (DOS), which is the aglycone in neomycins, overview. Neo-6 is also the enzyme catalysing the transamination of 2-deoxy-scyllo-inosose, DOI, using L-glutamine as an amino donor to produce 2-deoxyscyllo-inosamine as required for 2-deoxystreptamine biosynthesis, function of Neo-6 as the L-glutamine:DOI aminotransferase) [Huang 2005]; metabolism (the enzyme is involved in the biosynthesis of the 2-deoxystreptamine (DOS)-containing aminoglycoside neomycin. 3-Amino-2,3-dideoxy-scyllo-inosose produced by the NeoA reaction is continuously used as substrate for the natural forward transamination catalyzed by NeoB in the 2-deoxystreptamine biosynthesis. NeoB also shows L-glutamine:2-deoxy-scyllo-inosose aminotransferase activity resulting in formation of 2-deoxy-scyllo-inosamine, EC 2.6.1.100) [Kudo 2005]; the equivalent of gene neoB, from neo gene cluster, in the btr gene cluster is gene btrS [Kudo 2005]
Subunits in Streptomyces fradiae: x * 46951, sequence calculation, x * 45000, recombinant His6-tagged enzyme, SDS-PAGE, x * 46801, recombinant His6-tagged enzyme, mass spectrometry [Huang 2005]
Molecular weight in Streptomyces fradiae: 45000 Da (x * 46951, sequence calculation, x * 45000, recombinant His6-tagged enzyme, SDS-PAGE, x * 46801, recombinant His6-tagged enzyme, mass spectrometry) [Huang 2005]; 46801 Da (x * 46951, sequence calculation, x * 45000, recombinant His6-tagged enzyme, SDS-PAGE, x * 46801, recombinant His6-tagged enzyme, mass spectrometry) [Huang 2005]; 46951 Da (x * 46951, sequence calculation, x * 45000, recombinant His6-tagged enzyme, SDS-PAGE, x * 46801, recombinant His6-tagged enzyme, mass spectrometry) [Huang 2005]
pH optimum in Streptomyces fradiae: 7.5 (assay at) [Huang 2005]; 8 (assay at) [Kudo 2005]
Temperature optimum in Streptomyces fradiae: 37 °C (assay at) [Huang 2005]; 28 °C (assay at) [Kudo 2005]
Cloning in Streptomyces fradiae: gene neo-6, DNA and amino acid sequence determination and analysis, overexpression as His6-tagged enzyme in Esccherichia coli [Huang 2005]; gene neoB, DNA and amino acid sequence determination and analysis, functional expression in Escherichia coli [Kudo 2005]
Names used in Streptomyces fradiae: btrR [Huang 2005]; BtrS [Huang 2005]; L-glutamine: 2-deoxy-scyllo-inosamine aminotransferase [Huang 2005]; L-glutamine:DOI aminotransferase [Huang 2005, Kudo 2005]; neo-6 [Huang 2005]; Gln:DOI aminotransferase [Kudo 2005]; Neo6 [Kudo 2005]; neoB [Kudo 2005]

Protein in Niallia circulans: btrR (Q8G8Y2) (gene btrR) [Popovic 2006]
Natural substrates and products in Niallia circulans: L-glutamine + 3-amino-2,3-dideoxy-scyllo-inosose -> 2-oxoglutaramate + 2-deoxystreptamine [Popovic 2006]
Substrates and products in Niallia circulans: BtrR accepts four different carbocyclic substrates, 2-deoxy-scyllo-inosose, 2-deoxy-scyllo-inosamine, amino-dideoxyscyllo-inosose, and 2-deoxysteptamine, requiring the binding site in the enzyme to have some flexibility. NeoB also shows L-glutamine:2-deoxy-scyllo-inosose aminotransferase activity resulting in formation of 2-deoxy-scyllo-inosamine, EC 2.6.1.100 [Popovic 2006]
Cofactors in Niallia circulans: pyridoxal 5'-phosphate (dependent on, binding structure and structural changes upon pyridoxal 5'-phosphate to pyridoxamine 5'-phosphate conversion, overview) [Popovic 2006]
Inhibitors (-) in Niallia circulans: no inhibition by gabaculine, i.e. 3-amino-2,3-dihydrobenzoic acid, and (amino-oxy) acetic acid [Popovic 2006]
Function in Niallia circulans: evolution (BtrR has a fold characteristic of the aspartate aminotransferase family and is a member of the class of aminotransferases that function primarily in the biosynthesis of secondary metabolites, SMAT, i.e. the secondary metabolite aminotransferases subfamily) [Popovic 2006]; metabolism (the aminotransferase BtrR is involved in the biosynthesis of butirosin) [Popovic 2006]; active site structure of BtrR, homodimer with two active sites per dimer, BtrR with bound pyridoxamine 5'-phosphate lacks the covalent bond to Lys192. The active site of the BtrR protomer is located in a cleft between an alpha-helical N-terminus, a central alphabetaalpha-sandwich domain and an alphabeta-C-terminal domain [Popovic 2006]; physiological function (the aminotransferase BtrR is involved in the biosynthesis of butirosin, a 2-deoxystreptamine-containing aminoglycoside antibiotic produced by Bacillus circulans, catalyzing the pyridoxal 5'-phosphate-dependent transamination reaction both of 2-deoxy-scylloinosose to 2-deoxy-scyllo-inosamine, cf. EC 2.6.1.100, and of amino-dideoxy-scyllo-inosose to 2-deoxystreptamine) [Popovic 2006]
Subunits in Niallia circulans: homodimer (the active site of the BtrR protomer is located in a cleft between an alpha-helical N-terminus, a central alphabetaalpha-sandwich domain and an alphabeta-C-terminal domain, three-dimensional structure, overview) [Popovic 2006]
Crystal structure in Niallia circulans: purified recombinant enzyme complexed with pyridoxamine 5'-phosphate or pyridoxal 5'-phosphate, 7-14 days, X-ray diffraction structure determination and analysis at 1.7 A and 2.1 A resolution, respectively [Popovic 2006]
Cloning in Niallia circulans: gene btrR, expression in Escherichia coli strain BL21 (DE3) as His-tagged enzyme [Popovic 2006]
Purification in Niallia circulans: recombinant His-tagged BtrR from Escherichia coli strain BL21 (DE3) by nickel affinity chromatography and gel filtration [Popovic 2006]
Names used in Niallia circulans: btrR [Popovic 2006]

Protein in Streptomyces fradiae NBRC 12773: neoB (Q53U20) (gene neoB, encoded in the neomycin biosynthetic gene cluster) [Kudo 2005]
Natural substrates and products in Streptomyces fradiae NBRC 12773: L-glutamine + 3-amino-2,3-dideoxy-scyllo-inosose -> 2-oxoglutaramate + 2-deoxystreptamine [Kudo 2005]; NeoB also shows L-glutamine:2-deoxy-scyllo-inosose aminotransferase activity resulting in formation of 2-deoxy-scyllo-inosamine, EC 2.6.1.100 [Kudo 2005]

Protein in Streptomyces fradiae NCIMB 8233: neoB (Q53U20) (neoB (Q53U20): gene neo-6 encoded in the neo gene cluster) [Huang 2005]
Natural substrates and products in Streptomyces fradiae NCIMB 8233: L-glutamine + 3-amino-2,3-dideoxy-scyllo-inosose -> 2-oxoglutaramate + 2-deoxystreptamine [Huang 2005]

References:
[Huang 2005] Huang, F.; Haydock, S.F.; Mironenko, T.; Spiteller, D.; Li, Y.; Spencer, J.B. The neomycin biosynthetic gene cluster of Streptomyces fradiae NCIMB 8233: characterization of an aminotransferase involved in the formation of 2-deoxystreptamine (2005), Org. Biomol. Chem., 3, 1410-1418.
[Kudo 2005] Kudo, F.; Yamamoto, Y.; Yokoyama, K.; Eguchi, T.; Kakinuma, K. Biosynthesis of 2-deoxystreptamine by three crucial enzymes in Streptomyces fradiae NBRC 12773 (2005), J. Antibiot., 58, 766-774.
[Popovic 2006] Popovic, B.; Tang, X.; Chirgadze, D.Y.; Huang, F.; Blundell, T.L.; Spencer, J.B. Crystal structures of the PLP- and PMP-bound forms of BtrR, a dual functional aminotransferase involved in butirosin biosynthesis (2006), Proteins, 65, 220-230.